A KEGG ortholog group

Functional classification:
* KEGG Orthology (KO) > Not Included in Pathway or Brite > Poorly characterized > Function unknown

Name of this ortholog: uncharacterized protein
KEGG ortholog K07004

Genes in model organisms:
* Pseudomonas aeruginosa PAO1: eddB
* Synechocystis sp. PCC 6803: nucH

Cross-references:
* COG: COG2374
